Regulator: KLF8
Type: protein
Organism: Homo sapiens
Identifier: O95600
Protein name: Krueppel-like factor 8

Targets:
KLF8 up-regulates the activity of CTBP2 by binding. PMID 10756197
KLF8 represses the expression of HBB by transcriptional regulation. PMID 10756197